Omeprazole magnesium (USP)
KEGG drug D05259
Also called: Prilosec OTC (TN)

[Properties]
* Formula: (C17H18N3O3S)2. Mg
* Exact mass: 712.1988
* Mol weight: 713.13

[Efficacy]
* Antisecretory (gastric acid), Proton pump inhibitor

[Diseases]
* Duodenal ulcer
* Helicobacter pylori eradication
* Gastric ulcer
* Gastroesophageal reflux disease
* Zollinger-Ellison syndrome

[Targets]
* ATP4

[Pathways of the targets]
* Collecting duct acid secretion (hsa04966)
* Gastric acid secretion (hsa04971)

[Metabolism]
* Enzyme: CYP2C19; CYP3A4

[Class]
* Gastrointestinal agent
* DG01975  Agents for peptic ulcer
* DG01646  Proton pump inhibitor (PPI)
* Metabolizing enzyme substrate
* DG01639  CYP2C19 substrate
* DG01633  CYP3A/CYP3A4 substrate
* DG02913  CYP3A4 substrate

[Classification]
* Anatomical Therapeutic Chemical (ATC) classification > A ALIMENTARY TRACT AND METABOLISM > A02 DRUGS FOR ACID RELATED DISORDERS > A02B DRUGS FOR PEPTIC ULCER AND GASTRO-OESOPHAGEAL REFLUX DISEASE (GORD) > A02BC Proton pump inhibitors > A02BC01 Omeprazole
* USP drug classification > Gastrointestinal Agents > Proton Pump Inhibitors > Omeprazole
* Drug groups > Gastrointestinal agent > DG01975  Agents for peptic ulcer > DG01646  Proton pump inhibitor (PPI) > DG00020  Omeprazole
* Drug groups > Metabolizing enzyme substrate > DG01639  CYP2C19 substrate > DG00020  Omeprazole
* Drug groups > Metabolizing enzyme substrate > DG01633  CYP3A/CYP3A4 substrate > DG02913  CYP3A4 substrate > DG00020  Omeprazole
* Drug classes > Gastrointestinal agent > DG01646  Proton pump inhibitor (PPI)
* Target-based classification of drugs > Enzymes > Hydrolases (EC3) > ATPase > ATP4
* Drug metabolizing enzymes and transporters [br08309.html] > Drug metabolizing enzymes
* Pharmacogenomic biomarkers [br08341.html] > Polymorphisms and mutations affecting drug response
* Rx-to-OTC switch list in the USA [br08315.html]

[Comment]
* Benzimidazole derivative
* ATC code: A02BC01
* Chemical structure group: DG00020
* Product (DG00020): D00455<JP/US> D05261<JP> D05259<US>
* Product (mixture): D11858<US>

[Cross-references]
* CAS: 95382-33-5
* PubChem: 17398261
* LigandBox: D05259
